MNXR103138: Piperideine dehydrogenase

Reaction: NADH (MNXM10) + 2 H(+) (MNXM1) + 5-aminopentanoate (MNXM792) = 1-piperideine (MNXM1438) + NAD(+) (MNXM8) + 2 H2O (WATER)
Mass and charge balanced.
EC numbers: 1.5.1; 1.5.1.-

The same reaction in each source database:
- BiGG PPRDNDH (Piperideine dehydrogenase): H+ + Nicotinamide adenine dinucleotide - reduced + 5-Aminopentanoate = 2 H2O H2O + Nicotinamide adenine dinucleotide + Piperideine
- ModelSEED rxn12742 (RXN-10854.c; Piperideine dehydrogenase): 2 H2O + NAD + Piperideine = NADH + 2 H+ + 5-Aminopentanoate
- VMH PPRDNDH: 2 Water + Nicotinamide adenine dinucleotide + Piperideine => h + Nicotinamide adenine dinucleotide - reduced + 5-Aminopentanoate
